# Fibroblast growth factor 3 (gene FGF3, UniProt P11487, HMDBP10735, locus 11q13); also called FGF-3, HBGF-3, Heparin-binding growth factor 3, Proto-oncogene Int-2

Organism: Homo sapiens
Location: Secreted (Potential)
General function: Involved in growth factor activity
Specific function: Could be involved in ear development
Domains: FGF (PF00167)

## Associated metabolites
Heparin

## Gene Ontology
Function: receptor binding; protein binding; binding; growth factor activity

## References
PMID 15489334, PMID 2470007, PMID 17236138, PMID 18435799